Compound: (5-L-Glutamyl)-L-amino acid
KEGG compound C03740
Also called: L-gamma-Glutamyl-L-amino acid; alpha-(gamma-L-Glutamyl)-L-amino acid

[Properties]
Formula: C7H11N2O5R

[Reactions]
Glutathione + L-Amino acid <=> Cys-Gly + (5-L-Glutamyl)-L-amino acid (R01262, EC 2.3.2.2)
(5-L-Glutamyl)-L-amino acid <=> 5-Oxoproline + L-Amino acid (R03749, EC 4.3.2.9)

[Pathways]
Glutathione metabolism (map00480)
Metabolic pathways (map01100)

[Comment]
Generic compound in reaction hierarchy

[Cross-references]
PubChem: 6503
ChEBI: 17690
